caspase cascade in apoptosis
Signed pathway graph from BioCarta. Organism: Homo sapiens.

XIAP/cIAP1/cIAP activates or gives rise to (+) APAF-1/Caspase 9; CASP7; CASP3
CASP3 activates or gives rise to (+) CASP3 0-0
CASP7 activates or gives rise to (+) CASP7 0-0
APAF-1/Caspase 9 activates or gives rise to (+) CASP7 0-0
crmA activates or gives rise to (+) CASP8; CASP1
CASP1 activates or gives rise to (+) CASP1 0-0
AP-24 activates or gives rise to (+) AP-24 (cleaved) 0-0
CASP10 activates or gives rise to (+) CASP10 0-0
CASP2 activates or gives rise to (+) Lamin A/C/Lamin B1/Lamin B2 (cleaved)
CASP4 activates or gives rise to (+) CASP1 0-0
CASP1 0-0 activates or gives rise to (+) CASP3 0-0
CASP6 activates or gives rise to (+) CASP6 0-0
CASP8 0-0 activates or gives rise to (+) CASP3 0-0
DFFB promotes (+) degradation (process)
ICAD/CAD promotes (+) degradation (process)
Lamin A/C/Lamin B1/Lamin B2 activates or gives rise to (+) Lamin A/C/Lamin B1/Lamin B2 (cleaved)
PARP1 activates or gives rise to (+) ADPRT (cleaved) 0-0
PRF1 activates or gives rise to (+) GZMB
GZMB activates or gives rise to (+) CASP3 0-0; CASP10 0-0; CASP7 0-0
CASP10 0-0 activates or gives rise to (+) CASP3 0-0
CASP3 0-0 activates or gives rise to (+) AP-24 (cleaved) 0-0; ADPRT (cleaved) 0-0; SREBF1 (cleaved) 0-0; CASP6 0-0; ARHGDIB
CASP3 0-0 promotes (+) degradation (process)
CASP6 0-0 activates or gives rise to (+) Lamin A/C/Lamin B1/Lamin B2 (cleaved)
SREBF1 activates or gives rise to (+) SREBF1 (cleaved) 0-0

Genes (17): ARHGDIB, CAD, CASP1, CASP10, CASP2, CASP3, CASP4, CASP6, CASP7, CASP8, CRMA, DFFB, GZMB, PARP1, PRF1, SREBF1, XIAP